NAD/NAMPT and mTOR Pathways in Melanoma: Drivers of Drug Resistance and Prospective Therapeutic Targets
NAD/NAMPT and mTOR Pathways in Melanoma: Drivers of Drug Resistance and Prospective Therapeutic Targets. Alice Indini, et al. Int J Mol Sci. 2022 Sep;23(17):9985. PMC9456568, F2

Summary of the cellular processes regulated by NAD/NAMPT axis and its connections with the BRAF/MEK/ERK signaling cascade. NAMPT is the rate-limiting enzyme in NAD biosynthesis starting from nicotinamide (Nam) that, in turn, is released by NAD-consuming enzymes (PARPs and Sirtuins mainly involved in DNA repair and epigenetics). The BRAF oncogenic signaling and NAMPT/NAD pathway are connected in melanoma: the activation of BRAF-mutated pathway promotes NAMPT transcription and NAD metabolism; on the other hand, NAMPT overexpression support MAPK activation in a positive loop. Increased levels of NAMPT and NAD sustains energetic metabolism and drives drug resistance mechanisms. NAMPT can be also released by melanoma cells, through unknown mechanisms, acting as cytokine binding to TLR4 and/or CCR5 and triggering intracellular signaling. In the microenvironment of melanoma the function of eNAMPT has not been well established, however, in other tumor models it can create immunosuppressive and tumor-promoting conditions modulating immune responses. Note that NAMPT inhibition (using pharmacological agents and/or neutralizing antibody) can play a role in blocking melanoma growth and progression, counteracting BRAF inhibitors resistance and impacting on tumor microenvironment. i: inhibitors; ICI: immune checkpoint inhibitors; NMN: nicotinamide mononucleotide; TLR4: Toll-like receptor 4; CCR5: C–C chemokine receptor type 5; TCL: T cytotoxic lymphocyte; CAFs: cancer-associated fibroblasts; MSCs: mesenchymal stem cell; TAMs: tumor-associated macrophages; MDSCs: myeloid-derived suppressor cells.

Automatic matches of the figure's words to Homo sapiens gene names (unchecked): BRAF, NAMPT, TLR4, CCR5, MSC
Automatic matches of the figure's words to Mus musculus gene names (unchecked): Braf, Nampt, Tlr4, Ccr5, Caf, Msc
